MNXR117692: reaction in the MetaNetX namespace

Reaction: 11alpha,30-dihydroxy-beta-amyrin + an oxidized flavin + H2O = 30-hydroxy-beta-amyrin + a reduced flavin + O2
Not balanced or not checked.
EC numbers: 1.14.14

The same reaction in each source database:
- MetaCyc RXN-12683: 30-hydroxy-beta-amyrin + dioxygen + a reduced [NADPH-hemoprotein reductase] => 11alpha,30-dihydroxy-beta-amyrin + H2O + an oxidized [NADPH-hemoprotein reductase]
